Reactions and enzymes of one metabolic pathway
1. UDP-N-acetyl-alpha-D-glucosamine + ditrans,octacis-undecaprenyl phosphate = UMP + N-acetyl-alpha-D-glucosaminyl-diphospho-ditrans,octacis-undecaprenol
   enzyme: UDP-N-acetylglucosamine-undecaprenyl-phosphate N-acetylglucosaminephosphotransferase (EC 2.7.8.33) [Escherichia coli K-12 wecA; Bacillus subtilis subsp. subtilis str. 168 tagO]
   note: natural substrates
   ids: KEGG R08856; MetaCyc GLCNACPTRANS-RXN; BRENDA BR49478
2. UDP-N-acetyl-alpha-D-glucosamine + alpha-L-Rha-(1rarr2)-alpha-L-Rha-(1rarr4)-alpha-D-Glc-(1rarr3)-alpha-D-GalNAc-PP-Und = UDP + beta-D-GlcNAc-(1rarr2)-alpha-L-Rha-(1rarr2)-alpha-L-Rha-(1rarr4)-alpha-D-Glc-(1rarr3)-alpha-D-GalNAc-PP-Und + H+
   enzyme:  (EC 2.4.1)
   note: natural substrates
   ids: MetaCyc RXN-21963
3. UDP-alpha-D-glucose + alpha-D-GalNAc-PP-Und = UDP + alpha-D-Glc-(1rarr3)-alpha-D-GalNAc-PP-Und + H+
   enzyme:  (EC 2.4.1)
   note: natural substrates
   ids: MetaCyc RXN-21960
4. dTDP-beta-L-rhamnose + alpha-D-Glc-(1rarr3)-alpha-D-GalNAc-PP-Und = dTDP + alpha-L-Rha-(1rarr4)-alpha-D-Glc-(1rarr3)-alpha-D-GalNAc-PP-Und + H+
   enzyme:  (EC 2.4.1)
   note: natural substrates
   ids: MetaCyc RXN-21961
5. dTDP-beta-L-rhamnose + alpha-L-Rha-(1rarr4)-alpha-D-Glc-(1rarr3)-alpha-D-GalNAc-PP-Und = dTDP + alpha-L-Rha-(1rarr2)-alpha-L-Rha-(1rarr4)-alpha-D-Glc-(1rarr3)-alpha-D-GalNAc-PP-Und + H+
   enzyme:  (EC 2.4.1)
   note: natural substrates
   ids: MetaCyc RXN-21962
6. N-acetyl-alpha-D-glucosaminyl-diphospho-ditrans,octacis-undecaprenol = N-acetyl-alpha-D-galactosaminyl-diphospho-ditrans,octacis-undecaprenol
   enzyme: N-acetyl-alpha-D-glucosaminyl-diphospho-ditrans,octacis-undecaprenol 4-epimerase (EC 5.1.3.26)
   note: natural substrates
   ids: MetaCyc RXN-14572; BRENDA BR50723
7. beta-D-GlcNAc-(1rarr2)-alpha-L-Rha-(1rarr2)-alpha-L-Rha-(1rarr4)-alpha-D-Glc-(1rarr3)-alpha-D-GalNAc-PP-Und + H+ = beta-D-GlcNAc-(1rarr2)-alpha-L-Rha-(1rarr2)-alpha-L-Rha-(1rarr4)-alpha-D-Glc-(1rarr3)-alpha-D-GalNAc-PP-Und + H+
   enzyme: no enzyme assigned
   note: natural substrates
   ids: MetaCyc RXN-22211
8. beta-D-GlcNAc-(1rarr2)-alpha-L-Rha-(1rarr2)-alpha-L-Rha-(1rarr4)-alpha-D-Glc-(1rarr3)-alpha-D-GalNAc-PP-Und = Escherichia coli serotype O:51/Salmonella enterica serotype O:57 O antigen + di-trans,octa-cis-undecaprenyl diphosphate + H+
   enzyme:  (EC 2.4.99)
   note: natural substrates, protein
   ids: MetaCyc RXN-22212
Gene names in square brackets are Swiss-Prot proteins with that EC number.

Pathway: Escherichia coli serotype O:51/Salmonella enterica serotype O:57 O antigen biosynthesis (MetaCyc pathway; reactions matched in BKMS-react)